REV7 Controls Pathway Choice at Stalled Replication Forks
REV7 Directs DNA Repair Pathway Choice. Connor S. Clairmont, et al. Trends Cell Biol. ;31(12):965-978. PMC8608404, F2

(A) Cryo-electron microscopy structure of the S. cerevisiae DNA Polymerase ζ holoenzyme, consisting of REV3, Pol31, Pol32 and two REV7 molecules (PDB ID: 6V93). REV7 homodimerizes in a head-to-tail manner, forming closed seatbelt-dependent interactions with two seatbelt binding motifs in REV3. One molecule of REV7 makes apparent contract with the Pol32 subunit (POLD3 in mammals). (B) When REV7 is active, whether due to low TRIP13 or other factors, active Polζ is formed with C-REV7 mediating its recruitment to stalled replication forks via REV1. Polζ, together with REV1, catalyzes mutagenic bypass of DNA lesions. (C) When levels of closed REV7 are low, Polζ recruitment is expected to be decreased due to its inability to interact with REV1. In this case, alternative pathways including accurate translesion synthesis and re-priming are expected to predominate in lesion bypass.

Automatic matches of the figure's words to Homo sapiens gene names (unchecked): TRIP13, REV1, PCNA, POLN, PRIMPOL
